RING (cpd12727) in ModelSEED biochemistry

KEGG C05426

Formed in:
- mql7 + Q <=> Isopentenyldiphosphate + Geranylgeranyl diphosphate + RING (rxn06289)
- PPi + Vitamin K <=> H+ + Phytyl diphosphate + RING (rxn06430)
- PPi + Vitamin E <=> H+ + Phytyl diphosphate + RING (rxn06541)